Vitamin B6 metabolism in humans
The multifaceted role of vitamin B6 in cancer: Drosophila as a model system to investigate DNA damage. Roberto Contestabile, et al. Open Biol. 2020 Mar;10(3):200034. PMC7125957, F2

Schematic of vitamin B6 metabolism in humans. The orange diagram corresponds to the pyridoxal 5′-phosphate salvage pathway. PLP, pyridoxal 5'-phosphate; PNP, pyridoxine 5'-phosphate; PMP, pyridoxamine 5'-phosphate; PL, pyridoxal; PN, pyridoxine; PM, pyridoxamine; PA, 4-pyridoxic acid; PDXK: pyridoxal kinase; TNSALP: tissue-non-specific alkaline phosphatases; PLPP, pyridoxal 5'-phosphate phosphatase; ALDH, aldehyde dehydrogenases; POX, pyridoxal oxidase; AOX, aldehyde oxidases.

Candidate Drosophila melanogaster genes, from OCR of the figure and alias matching: Plp, adp, Pdxk, pn, pl, Aldh, Pa
Candidate Homo sapiens genes, from OCR of the figure and alias matching: PNPO, PNP, PDXK
Candidate Mus musculus genes, from OCR of the figure and alias matching: oh, Pnpo, Pnp, H20, Pdxk, pn, pl
